Type: protein
Organism: Homo sapiens

Curated causal relations that act on it:
ZFP91 (E3 ubiquitin-protein ligase ZFP91) down-regulates the quantity of [this protein] by ubiquitination at Lys185 (HRYIEVFkSSQEEVR).
  Evidence (PMID 29706618; Homo sapiens): Collectively, our results indicate that ZFP91 polyubiquitinated hnRNP F at Lys 185. We found that silencing ZFP91 increased hnRNP F protein levels, but not hnRNP F mRNA levels, while ectopically expressing ZFP91 decreased hnRNP F protein levels, but not hnRNP F mRNA levels.

Regulated entity: HNRNPF
Identifier: P52597
Protein name: Heterogeneous nuclear ribonucleoprotein F